Caption: Biosynthetic pathway of phenylglycine analogues. a Biocatalysis of l-tyrosine to L-HPG. b Biocatalysis of L-Phe to D-Phg. c Biocatalysis of L-Phe to L-Phg
Paper: A multi-enzyme cascade for efficient production of d-p-hydroxyphenylglycine from l-tyrosine. Xu Tan, et al. Bioresour Bioprocess. 2021 Dec;8(1):41. PMC10991500, F1
Pathway figure: Multi-enzyme cascade for efficient production of d-p-hydroxyphenylglycine from l-tyrosine
